Links between Insulin Resistance and Periodontal Bacteria: Insights on Molecular Players and Therapeutic Potential of Polyphenols
Links between Insulin Resistance and Periodontal Bacteria: Insights on Molecular Players and Therapeutic Potential of Polyphenols. Katy Thouvenot, et al. Biomolecules. 2022 Mar;12(3):378. PMC8945445, F2

Molecular mechanisms impairing insulin signaling. Periodontal bacteria components and free fatty acids bind to TLRs at the plasma membrane of the target cell. TLRs recruit MyD88 and induce the activation of IRAK and TRAF6 proteins. This leads to the induction of NF-κB and MAPK pathways involving the transcriptional factors NF-κB and AP-1, respectively. These pathways promote the secretion of pro-inflammatory cytokines such as TNF-α, IL-6 and IL-1β. At the cell plasma membrane, cytokines bind to specific receptors and induce the activation of JNK and SOCS3. IKK and JNK are involved in signaling pathways downstream of TLRs, and SOCS3 induces insulin resistance by serine phosphorylation of IRS-1. Inactivation of IRS-1 impairs insulin signaling, resulting in the retention of GLUT-4 in the cytoplasm. In parallel, NF-κB/AP-1 pathway activates the expression of genes encoding ROS-producing enzymes like NOX and iNOS. Excessive intracellular ROS levels contribute to insulin resistance by activating IKK and JNK, which directly inhibit IRS-1, and by inducing NF-κB and MAPK pathways that lead to the production of pro-inflammatory cytokines.

Text mining of the figure suggests these Homo sapiens genes: IRS1, MYD88, TRAF6, IL18
Text mining of the figure suggests these Mus musculus genes: Myd88, Traf6, Il18
